MNXR99394: Fatty acid synthase n C141

Reaction: malonyl-CoA + 5 H(+) + dodecanoate + O2 + 3 NADPH = (9E)-tetradecenoic acid + CO2 + 3 NADP(+) + CoA + 3 H2O
Mass and charge balanced.
Compounds:
- malonyl-CoA (MNXM1106093; chebi:57384), C24H33N7O19P3S, charge -5, SMILES CC(C)(COP(=O)([O-])OP(=O)([O-])OC[C@H]1O[C@@H](N2C=NC3=C2N=CN=C3N)[C@H](O)[C@@H]1OP(=O)([O-])[O-])[C@@H](O)C(=O)NCCC(=O)NCCSC(=O)CC(=O)[O-]
- H(+) (MNXM1; mnx:PROTON), H, charge 1, SMILES [H+]
- dodecanoate (MNXM402; chebi:18262), C12H23O2, charge -1, SMILES CCCCCCCCCCCC(=O)[O-]
- O2 (MNXM735438; chebi:15379), O2, charge 0, SMILES O=O
- NADPH (MNXM738702; chebi:57783), C21H26N7O17P3, charge -4, SMILES NC(=O)C1=CN([C@@H]2O[C@H](COP(=O)([O-])OP(=O)([O-])OC[C@H]3O[C@@H](N4C=NC5=C4N=CN=C5N)[C@H](OP(=O)([O-])[O-])[C@@H]3O)[C@@H](O)[C@H]2O)C=CC1
- (9E)-tetradecenoic acid (MNXM1364443; chebi:131381), C14H26O2, charge 0, SMILES CCCC/C=C/CCCCCCCC(=O)O
- CO2 (MNXM13; chebi:16526), CO2, charge 0, SMILES O=C=O
- NADP(+) (MNXM5; chebi:58349), C21H25N7O17P3, charge -3, SMILES NC(=O)C1=CC=C[N+]([C@@H]2O[C@H](COP(=O)([O-])OP(=O)([O-])OC[C@H]3O[C@@H](N4C=NC5=C4N=CN=C5N)[C@H](OP(=O)([O-])[O-])[C@@H]3O)[C@@H](O)[C@H]2O)=C1
- CoA (MNXM727276; chebi:57287), C21H32N7O16P3S, charge -4, SMILES CC(C)(COP(=O)([O-])OP(=O)([O-])OC[C@H]1O[C@@H](N2C=NC3=C2N=CN=C3N)[C@H](O)[C@@H]1OP(=O)([O-])[O-])[C@@H](O)C(=O)NCCC(=O)NCCS
- H2O (WATER; mnx:WATER), H2O, charge 0, SMILES [H]O[H]

The same reaction in each source database:
- BiGG FAS141 (Fatty acid synthase n C141): CO2 CO2 + Coenzyme A + 3 H2O H2O + 3 Nicotinamide adenine dinucleotide phosphate + Tetradecenoate (n-C14:1) = Dodecanoate (n-C12:0) + 4 H+ + Malonyl CoA C24H33N7O19P3S + 3 Nicotinamide adenine dinucleotide phosphate - reduced + O2 O2
